Ligand: IRX15
Organism: Arabidopsis thaliana
Protein name: Protein IRREGULAR XYLEM 15

Receptors in cell-cell communication lists:
1. CESA4 (Cellulose synthase A catalytic subunit 4 [UDP-forming]): listed by PlantPhoneDB; from STRING
2. IRX1: listed by PlantPhoneDB; from STRING
3. IRX3: listed by PlantPhoneDB; from STRING
4. IRX6: listed by PlantPhoneDB; from STRING
5. NHL3 (NDR1/HIN1-like protein 3): listed by PlantPhoneDB; from IntAct
6. WAK3 (Wall-associated receptor kinase 3): listed by PlantPhoneDB; from IntAct